PYGL (glycogen phosphorylase L)
Homo sapiens, PhosphoSitePlus regulatory sites

Protein type: Carbohydrate Metabolism - starch and sucrose; EC 2.4.1.1; Transferase
UniProt: P06737

Modified sites with a known effect (2):
- S15 phosphorylation: QEKRRQIsIRGIVGV | function: enzymatic activity, induced | PMID 37714306
- S430 O-GlcNAc: VDRLRRMsLIEEEGS | domain Phosphorylase | function: phosphorylation; enzymatic activity, induced | note: Ser-430 O-GlcNAcylation promotes S15 phosphorylation | PMID 34939084
